Organism: Homo sapiens
Source: CellChatDB complex, pathway

Members (8):
1. ADGRE2, ADGRE5, CD55, LPAR1, LPAR2, LPAR3, SFTPD, THY1

Category: ADGRE